Caption: ITSN-L interacts with the Rho GTPase Cdc42, its effector N-WASP and the WASP interacting protein WIP. N-WASP and WIP also bind each other. Interaction between ITSN-L and N-WASP activates N-WASP, which binds the Arp2/3 complex, resulting in the stimulation of the actin filament nucleation and initiation of actin polymerization.
Paper: Intersectin scaffold proteins and their role in cell signaling and endocytosis. Erika Herrero-Garcia, et al. Biochim Biophys Acta. ;1864(1):23-30. PMC5148706, F2
Pathway figure: Intersectin scaffold proteins and their role in cell signaling and endocytosis
